GCSAM
Organism: Homo sapiens
Identifier: Q8N6F7
Protein name: Germinal center-associated signaling and motility protein

Regulation collected from pathway and interaction resources:
- SYK (Tyrosine-protein kinase SYK) activates GCSAM [PhosphoSite, REACH, SIGNOR, Sparser, iPTMnet, phosphoELM; PMID 17489982, 17823310, 31362927]
- LYN (Tyrosine-protein kinase Lyn) activates GCSAM [PhosphoSite, REACH, SIGNOR, Sparser, iPTMnet, phosphoELM; PMID 31362927]
- Signalling regulators without a cited paper, each activates GCSAM: IL6 [Wang]
- PRDM1 (PR domain zinc finger protein 1) represses transcription of GCSAM [TRRUST, DoRothEA confidence D; PMID 21722313]
- hsa-miR-155-5p targets the mRNA of GCSAM [miRTarBase; PMID 22096245]
- Phosphorylation at Tyr80 by LYN [PhosphoSite, REACH, SIGNOR, Sparser; PMID 31362927]; SYK [PhosphoSite, REACH, SIGNOR, Sparser; PMID 31362927]
- Phosphorylation at Tyr86 by LYN [PhosphoSite, SIGNOR; PMID 31362927]; SYK [PhosphoSite, SIGNOR; PMID 31362927]
- Phosphorylation at Tyr106 by LYN [PhosphoSite, SIGNOR; PMID 31362927]; SYK [PhosphoSite, SIGNOR; PMID 31362927]
- Phosphorylation at Tyr107 by LYN [PhosphoSite, SIGNOR; PMID 31362927]; SYK [PhosphoSite, SIGNOR; PMID 31362927]
- Phosphorylation at Tyr109 by LYN [PhosphoSite, phosphoELM]; SYK [PhosphoSite, phosphoELM]
- Phosphorylation at Tyr128 by LYN [PhosphoSite, SIGNOR; PMID 31362927]; SYK [PhosphoSite, SIGNOR; PMID 31362927]
- Phosphorylation at Tyr130 by LYN [PhosphoSite, phosphoELM]; SYK [PhosphoSite, phosphoELM]
- Binding partners, no direction known: APPBP2 [HuRI, IntAct; PMID 25416956, 32296183]

Intercellular roles and location: intracellular, plasma membrane